Reaction: L-asparagine + CPLX0-7733 = CPLX0-7735
Not balanced or not checked.

The same reaction in each source database:
- ModelSEED: L-Asparagine + CPLX0-7733 = CPLX0-7735

Names: RXN0-5454.c

Source identifiers: ModelSEED rxn28721
MetaNetX MNXR178462
